# wecA, UDP-GlcNAc:undecaprenylphosphate GlcNAc-1-phosphate transferase (Escherichia coli K-12)

Lipid-related gene in the LIPID MAPS Proteome Database (LMP007586). Gene ID 948789. UniProt P0AC78.

Synonyms: ECK3776; JW3758; rfe
Biophysicochemical Properties: Kinetic parameters: KM=5.6 uM for UDP-GlcNAc {ECO:0000269 PubMed:9134438};
Catalytic Activity: UDP-N-acetyl-alpha-D-glucosamine + ditrans,octacis-undecaprenyl phosphate = UMP + N-acetyl-alpha-D- glucosaminyl-diphospho-ditrans,octacis-undecaprenol.
Cofactor: Name=Mg(2+); Xref=ChEBI:CHEBI:18420; Evidence={ECO:0000269 PubMed:17237164};
Cofactor: Name=Mn(2+); Xref=ChEBI:CHEBI:29035; Evidence={ECO:0000269 PubMed:17237164};
Enzyme Regulation: Inhibited by tunicamycin.
Function: Catalyzes the transfer of the GlcNAc-1-phosphate moiety from UDP-GlcNAc onto the carrier lipid undecaprenyl phosphate (C55-P), yielding GlcNAc-pyrophosphoryl-undecaprenyl (GlcNAc-PP- C55). It is the first lipid-linked intermediate involved in enterobacterial common antigen (ECA) synthesis and an acceptor for the addition of subsequent sugars to complete the biosynthesis of O-antigen. The apparent affinity of WecA for the polyisoprenyl phosphate substrates increases with the polyisoprenyl chain length. WecA is unable to utilize dolichyl phosphate (Dol-P). {ECO:0000269 PubMed:11700352, ECO:0000269 PubMed:1730666}.
Pathway: Bacterial outer membrane biogenesis; LPS O-antigen biosynthesis.
Similarity: Belongs to the glycosyltransferase 4 family. WecA subfamily. {ECO:0000305}.
Subcellular Location: Cell inner membrane; Multi-pass membrane protein.
BioCyc pathways: enterobacterial common antigen biosynthesis
GO function: drug binding (IDA); identical protein binding (IDA); magnesium ion binding (IDA); manganese ion binding (IDA); phospho-N-acetylmuramoyl-pentapeptide-transferase activity (IDA); phosphotransferase activity, for other substituted phosphate groups (IDA); transferase activity, transferring glycosyl groups (IEA); UDP-N-acetylglucosamine-undecaprenyl-phosphate N-acetylglucosaminephosphotransferase activity (IEA)
GO process: cell wall macromolecule biosynthetic process (IDA); cell wall organization (IDA); enterobacterial common antigen biosynthetic process (IMP); lipopolysaccharide biosynthetic process (IDA); O antigen biosynthetic process (IEA)
GO component: Gram-negative-bacterium-type cell wall (IDA); integral component of membrane (IDA); integral component of plasma membrane (IMP); membrane (IDA)
Domains: ECA_WecA-rel; Glycosyl transferase, family 4